An enzyme

[Reaction]
- 3'-phosphoadenylyl sulfate + choline = adenosine 3',5'-bisphosphate + choline sulfate

[Reactions in KEGG]
- 3'-Phosphoadenylyl sulfate + Choline <=> Adenosine 3',5'-bisphosphate + Choline sulfate (R01027)

[Substrates]
- 3'-phosphoadenylyl sulfate; choline

[Products]
- adenosine 3',5'-bisphosphate; choline sulfate

This enzyme is choline sulfotransferase.
EC 2.8.2.6
Class: Transferases > Transferring sulfur-containing groups > Sulfotransferases
Systematic name: 3'-phosphoadenylyl-sulfate:choline sulfonotransferase
Also called: choline sulphokinase; 3'-phosphoadenylyl-sulfate:choline sulfotransferase

[History]
- EC 2.8.2.6 created 1972

[References]
- ORSI BA and SPENCER B. CHOLINE SULPHOKINASE (SULPHOTRANSFERASE). J Biochem 56:81-91 (1964) PMID:14202240
